Pathway figure: Three-state model for myosin VI kinetic cycle
Paper: Detailed Tuning of Structure and Intramolecular Communication Are Dispensable for Processive Motion of Myosin VI. Mary Williard Elting, et al. Biophys J. 2011 Jan 19;100(2):430-439. PMC3021667, F2

Caption: Three-state model for myosin VI kinetic cycle. (a) Schematic of kinetic pathway (based on de la Cruz et al. ()) showing which states are grouped together or ignored in the simplified kinetic model. (Green) States in which myosin is bound to actin in the absence of nucleotide. (Yellow) States in which myosin is detached or weakly bound to the actin filament. (Red) States in which myosin is bound to actin and ADP. The remaining states (gray) are assumed to have negligible contributions. (b) Cartoon of the modeled kinetic cycle of a single myosin head. States and transitions between states are colored to match panel a. The prestroke state (yellow box) is bound to ADP.Pi (green circle) and unbound from actin. At rate krebind, myosin rebinds to actin, releases phosphate, and strokes, bringing it to a poststroke state (red box) where it is bound to actin and ADP (red circle). Note that krebind may actually be limited by phosphate release or the weak to strong transition instead of rebinding. ADP is released at rate kADPoff to enter a state where the motor is in a poststroke conformation and bound to actin but not nucleotide (green box). The cycle is completed when myosin binds ATP at rate kATPon and releases from the actin filament. (c) Diagram of transitions in a dimeric motor, highlighting the paths that predominate with different mechanisms of gating. Motor begins in state A, and forward steps are directed toward the left (black arrow). Myosin heads are marked as containing ATP or ADP.Pi (green dot), ADP (red dot), or no nucleotide (no dot) at the nucleotide binding site. Transitions that are in competition with rebinding (thinner arrows) have low probabilities because the rebinding rate is the fastest rate in the cycle. Shading indicates the predominant pathways in the case of gating of ADP release (pink); in the case of gating of ATP binding (green shading, which includes the pink shaded region); and in the case of no gating (blue shading, which encompasses all states). Inhibition marks indicate rates that are slowed by gating of ADP release (red) or gating of ATP binding (green).
